# 4-Chloroacetanilide
KEGG compound C14494

Properties:
* Formula: C8H8ClNO
* Exact mass: 169.0294
* Mol weight: 169.6082

Cross-references:
* CAS: 539-03-7
* PubChem: 17395494
* ChEBI: 116915
* NIKKAJI: J79.128H
